EC 1.5.3.17, non-specific polyamine oxidase (SABIO-RK enzyme)
Other names: polyamine:oxygen oxidoreductase (3-aminopropanal or 3-acetamidopropanal-forming); polyamine oxidase (ambiguous); Fms1; AtPAO3
Class: Oxidoreductases > Acting on the CH-NH group of donors > With oxygen as acceptor

Reactions measured:
- H2O + O2 + Tryptamine <-> NH3 + H2O2 + Indole-3-acetaldehyde
- H2O + O2 + Benzylamine <-> NH3 + H2O2 + Benzaldehyde